Pathway: (R)-pantothenate biosynthesis
Organism: Methylobacterium radiotolerans (strain ATCC 27329 / DSM 1819 / JCM 2831 / NBRC 15690 / NCIMB 10815 / 0-1)

Class: Cofactor biosynthesis

Sub-pathway: (R)-pantoate from 3-methyl-2-oxobutanoate
Step 1 of 2: 3-methyl-2-oxobutanoate hydroxymethyltransferase, gene panB (Mrad2831_1962), UniProt B1LTL1, EC 2.1.2.11
  (6R)-5,10-methylene-5,6,7,8-tetrahydrofolate + 3-methyl-2-oxobutanoate + H2O = 2-dehydropantoate + (6S)-5,6,7,8-tetrahydrofolate [RHEA:11824]
  Cofactors: Mg(2+)
  Location: Cytoplasm
  Evidence for the pathway: by sequence model
